MNXR180674: cryptoxanthin hydroxylase

Reaction: lutein + NADP(+) + H2O = H(+) + alpha-cryptoxanthin + O2 + NADPH
Mass and charge balanced.
Compounds:
- lutein (MNXM1371524; chebi:28838), C40H56O2, charge 0, SMILES CC1=C[C@H](O)CC(C)(C)[C@H]1/C=C/C(C)=C/C=C/C(C)=C/C=C/C=C(C)/C=C/C=C(C)/C=C/C1=C(C)C[C@@H](O)CC1(C)C
- NADP(+) (MNXM5; chebi:58349), C21H25N7O17P3, charge -3, SMILES NC(=O)C1=CC=C[N+]([C@@H]2O[C@H](COP(=O)([O-])OP(=O)([O-])OC[C@H]3O[C@@H](N4C=NC5=C4N=CN=C5N)[C@H](OP(=O)([O-])[O-])[C@@H]3O)[C@@H](O)[C@H]2O)=C1
- H2O (WATER; mnx:WATER), H2O, charge 0, SMILES [H]O[H]
- H(+) (MNXM1; mnx:PROTON), H, charge 1, SMILES [H+]
- alpha-cryptoxanthin (MNXM735277; metacycM:CPD-7421), C40H56O, charge 0, SMILES CC1=C[C@@H](O)CC(C)(C)C1/C=C/C(C)=C/C=C/C(C)=C/C=C/C=C(C)/C=C/C=C(C)/C=C/C1=C(C)CCCC1(C)C
- O2 (MNXM735438; chebi:15379), O2, charge 0, SMILES O=O
- NADPH (MNXM738702; chebi:57783), C21H26N7O17P3, charge -4, SMILES NC(=O)C1=CN([C@@H]2O[C@H](COP(=O)([O-])OP(=O)([O-])OC[C@H]3O[C@@H](N4C=NC5=C4N=CN=C5N)[C@H](OP(=O)([O-])[O-])[C@@H]3O)[C@@H](O)[C@H]2O)C=CC1

The same reaction in each source database:
- ModelSEED rxn34641 (cryptoxanthin hydroxylase; R_CXHY): NADPH + O2 + H+ + alpha-Cryptoxanthin = H2O + NADP + Lutein
